Schematic represents regulatory molecules involved in the ubiquitin-proteasome degradation pathway of BCR-ABL protein
Regulatory Molecules and Corresponding Processes of BCR-ABL Protein Degradation. Han-Qing Zhu, et al. J Cancer. 2019;10(11):2488-2500. PMC6584333, F1

Schematic represents regulatory molecules involved in the ubiquitin-proteasome degradation pathway of BCR-ABL protein. Both c-CBL and CHIP are E3 ligases of BCR-ABL, except that c-CBL mediates the degradation of mature BCR-ABL protein while CHIP mediates the immature BCR-ABL protein degradation. Newly synthesized BCR-ABL protein is chaperoned by Hsc70 for stabilization, this process is promoted by BAG1. However, BAG1 also can lead immature BCR-ABL protein into proteasome and promote CHIP-mediated BCR-ABL protein degradation via proteasome system. BCR-ABL protein is chaperoned by HSP90 for further maturation and function, MUC-1 and SHP-2 act as HSP90's co-chaperones to stabilize BCR-ABL protein. HSP90 inhibitors disrupt the interaction between HSP90 and BCR-ABL protein or switch the BCR-ABL-associated chaperone complex from HSP90 to HSP70, and all these inhibitors can promote c-CBL- and/or CHIP-mediated BCR-ABL protein proteasome degradation. Additionally, PP2A can activate SHP-1 to dephosphorylate BCR-ABL protein residues, which can make BCR-ABL protein be prone to proteasome-mediated degradation.

Automatic matches of the figure's words to Homo sapiens gene names (unchecked): MUC1, PTPN11, HSP90B1, PTPN6, BAG1, HSP90AB1, HSPA8, TRAP1, CBL, STUB1
